Compound: Schizonepetoside D
KEGG compound C17637

## Properties
  Formula: C16H26O7
  Exact mass: 330.1679
  Mol weight: 330.3734

## Classification
  Glycosides > O-glycosides > Iridoid glycosides

## Cross-references
  PubChem: 96023981
  ChEBI: 81235
